TAAR2 (Homo sapiens): relations recorded in Comparative Toxicogenomics Database
This database curates links between chemicals and genes. Its gene-to-gene pairs are inferred by rule, often only because both genes are linked to the same chemical, so the cited papers may not show a direct effect.

TAAR2 is affected by CGP 52608 [PMID 28238834]; aflatoxin B1 [PMID 27153756]; atrazine [PMID 22378314]; benzo[a]pyrene [PMID 27901495]; bisphenol A [PMID 31601247].
TAAR2 is in a complex with RORA.